Pathway figure: Aromatase: synthesis of estrogen in postmenopausal women and its inhibition by aromatase inhibitors
Paper: Antiestrogen pathway (aromatase inhibitor). Zeruesenay Desta, et al. Pharmacogenet Genomics. ;19(7):554-555. PMC2756763, F1
Possible Homo sapiens genes, matched automatically to the figure's text: HSD17B1, CYP19A1, STS
